PNLIP, pancreatic lipase (Homo sapiens)
=======================================

Lipid-related gene in the LIPID MAPS Proteome Database (LMP002016). Gene ID 5406. UniProt P16233.

Synonyms: PL; PNLIPD; PTL
Map Location: 10q26.1
EC Number: 3.1.1.3
Summary: This gene is a member of the lipase gene family. It encodes a carboxyl esterase that hydrolyzes insoluble, emulsified triglycerides, and is essential for the efficient digestion of dietary fats. This gene is expressed specifically in the pancreas. [provided by RefSeq, Jul 2008]
Catalytic Activity: Triacylglycerol + H(2)O = diacylglycerol + a carboxylate.
Induction: By colipase/CLPS in the presence of bile salts.
Similarity: Belongs to the AB hydrolase superfamily. Lipase family.
Similarity: Contains 1 PLAT domain. {ECO
Subcellular Location: Secreted.
KEGG pathways: Fat digestion and absorption; Pancreatic secretion; Vitamin digestion and absorption
GO function: metal ion binding (IEA); triglyceride lipase activity (TAS)
GO process: intestinal cholesterol absorption (IEA); lipid catabolic process (IEA); lipid digestion (TAS); phototransduction, visible light (TAS); retinoid metabolic process (TAS); small molecule metabolic process (TAS)
GO component: extracellular region (TAS)
Domains: Alpha/Beta hydrolase fold; Lipase, N-terminal; Lipase/lipooxygenase, PLAT/LH2; Lipoprotein_lipase_LIPH; PLAT/LH2 domain; Pancreatic lipase; Triacylglycerol lipase family